# dgkA (Diacylglycerol kinase, P0ABN1), Escherichia coli K-12

Lipid metabolism enzyme curated in SwissLipids (SLP:000001806). Curated reactions: 1.

- 1,2-di-(9Z-octadecenoyl)-sn-glycerol + ATP => 1,2-di-(9Z-octadecenoyl)-sn-glycero-3-phosphate + ADP + H+ [RHEA:40328]